Complex: NCOR2-RXRA-THRB complex
Species: Homo sapiens
Database: CORUM
Description: Retinoids bind to six distinct nuclear receptors in mammals, altering the transcriptional activity of these transcription factors from repressors to activators of gene expression. The retinoid X receptors mediate both the organismal and cellular effects of intracellular retinoic acids. The thyroid hormone, retinoic acid, and vitamin D receptors are members of the nuclear receptor superfamily of ligand-dependent transcription factors that interact with response elements in target genes and thereby control diverse aspects of development and homeostasis. NCOR2 is a silencing mediator (co-repressor) for retinoid and thyroid-hormone receptors.
Synonyms: SMRT-NR2B1-NR1A2 complex
Functions: nucleus; hormone-mediated signaling pathway; negative regulation of DNA-templated transcription; cellular response to retinoic acid; cellular response to thyroid hormone stimulus
Drugs: It was shown that alitretinoin (9-cis retinoic acid) reduces the interaction of THRB with NCOR2 (SMRT) leading to a dissociation of the NCOR2-RXRA-THRB complex (PMID: 7566127). It was shown that liothyronine (T3) reduces the interaction of THRB with NCOR2 (SMRT) leading to a dissociation of the NCOR2-RXRA-THRB complex (PMID: 7566127).
Cell line: in vitro
Purification: electrophoretic mobility shift assay
Reference: PMID 7566127

Subunits (3):
- NCOR2 (nuclear receptor corepressor 2): Nuclear receptor corepressor 2
- RXRA (retinoid X receptor alpha): Retinoic acid receptor RXR-alpha
- THRB (thyroid hormone receptor beta): Thyroid hormone receptor beta
